# monocyclic monoterpene ketone monooxygenase
KEGG reaction R06386

Equation
(1R,4R)-Dihydrocarvone + NADPH + Oxygen + H+ <=> (4R,7R)-4-Isopropenyl-7-methyl-2-oxo-oxepanone + NADP+ + H2O

Compounds
  H2O (C00001, H2O)
  NADPH (C00005, C21H30N7O17P3)
  NADP+ (C00006, C21H29N7O17P3)
  Oxygen (C00007, O2)
  H+ (C00080, H)
  (1R,4R)-Dihydrocarvone (C11398, C10H16O)
  (4R,7R)-4-Isopropenyl-7-methyl-2-oxo-oxepanone (C11402, C10H16O2)

Substrate-product pairs
  NADPH / NADP+ (RC00001)
  (1R,4R)-Dihydrocarvone / (4R,7R)-4-Isopropenyl-7-methyl-2-oxo-oxepanone (RC01503)

Pathways
  Limonene degradation (map00903)
  Microbial metabolism in diverse environments (map01120)
  Degradation of aromatic compounds (map01220)

Enzymes
  monocyclic monoterpene ketone monooxygenase (EC 1.14.13.105)

Cross-references
  RHEA: 52827
